# References for The Mu-Conotoxin (Mu-Conotoxin) Family (TC 8.B.28)

Bulaj, G., P.J. West, J.E. Garrett, M. Watkins, M. Marsh, M.M. Zhang, R.S. Norton, B.J. Smith, D. Yoshikami, and B.M. Olivera. (2005). Novel conotoxins from Conus striatus and Conus kinoshitai selectively block TTX-resistant sodium channels. Biochemistry 44: 7259-7265.
Favreau, P., E. Benoit, H.G. Hocking, L. Carlier, D. D'' hoedt, E. Leipold, R. Markgraf, S. Schlumberger, M.A. Córdova, H. Gaertner, M. Paolini-Bertrand, O. Hartley, J. Tytgat, S.H. Heinemann, D. Bertrand, R. Boelens, R. Stöcklin, and J. Molgó. (2012). A novel µ-conopeptide, CnIIIC, exerts potent and preferential inhibition of NaV1.2/1.4 channels and blocks neuronal nicotinic acetylcholine receptors. Br J Pharmacol 166: 1654-1668.
Holford, M., M.M. Zhang, K.H. Gowd, L. Azam, B.R. Green, M. Watkins, J.P. Ownby, D. Yoshikami, G. Bulaj, and B.M. Olivera. (2009). Pruning nature: Biodiversity-derived discovery of novel sodium channel blocking conotoxins from Conus bullatus. Toxicon 53: 90-98.
Leipold, E., F. Ullrich, M. Thiele, A.A. Tietze, H. Terlau, D. Imhof, and S.H. Heinemann. (2016). Subtype-specific block of voltage-gated K+ channels by μ-conopeptides. Biochem. Biophys. Res. Commun. [Epub: Ahead of Print]
McArthur, J.R., G. Singh, D. McMaster, R. Winkfein, D.P. Tieleman, and R.J. French. (2011). Interactions of key charged residues contributing to selective block of neuronal sodium channels by μ-conotoxin KIIIA. Mol Pharmacol 80: 573-584.
McMahon, K.L., H. O''Brien, C.I. Schroeder, J.R. Deuis, D. Venkatachalam, D. Huang, B.R. Green, P.K. Bandyopadhyay, Q. Li, M. Yandell, H. Safavi-Hemami, B.M. Olivera, I. Vetter, and S.D. Robinson. (2023). Identification of sodium channel toxins from marine cone snails of the subgenera Textilia and Afonsoconus. Cell Mol Life Sci 80: 287.
Peschel, A., F.C. Cardoso, A.A. Walker, T. Durek, M.R.L. Stone, N. Braga Emidio, P.E. Dawson, M. Muttenthaler, and G.F. King. (2020). Two for the Price of One: Heterobivalent Ligand Design Targeting Two Binding Sites on Voltage-Gated Sodium Channels Slows Ligand Dissociation and Enhances Potency. J Med Chem. [Epub: Ahead of Print]
Wang, C.Z., H. Zhang, H. Jiang, W. Lu, Z.Q. Zhao, and C.W. Chi. (2006). A novel conotoxin from Conus striatus, mu-SIIIA, selectively blocking rat tetrodotoxin-resistant sodium channels. Toxicon 47: 122-132.
Wang, L., J. Liu, C. Pi, X. Zeng, M. Zhou, X. Jiang, S. Chen, Z. Ren, and A. Xu. (2009). Identification of a novel M-superfamily conotoxin with the ability to enhance tetrodotoxin sensitive sodium currents. Arch Toxicol 83: 925-932.
Yao, S., M.M. Zhang, D. Yoshikami, L. Azam, B.M. Olivera, G. Bulaj, and R.S. Norton. (2008). Structure, dynamics, and selectivity of the sodium channel blocker mu-conotoxin SIIIA. Biochemistry 47: 10940-10949.
Zhang, M.M., M.J. Wilson, L. Azam, J. Gajewiak, J.E. Rivier, G. Bulaj, B.M. Olivera, and D. Yoshikami. (2013). Co-expression of Na(V)β subunits alters the kinetics of inhibition of voltage-gated sodium channels by pore-blocking μ-conotoxins. Br J Pharmacol 168: 1597-1610.